Pathway figure: BBR alleviates ERS after CIRI
Paper: Berberine Attenuates Cerebral Ischemia-Reperfusion Injury Induced Neuronal Apoptosis by Down-Regulating the CNPY2 Signaling Pathway. Lina Zhao, et al. Front Pharmacol. 2021;12:609693. PMC8113774, FIGURE 8
Candidate Homo sapiens genes, from OCR of the figure and alias matching: CNPY2, DDIT3, EIF2AK3

Caption: BBR alleviates ERS after CIRI. Berberine significantly inhibited CIRI induced up-regulation of CNPY2, GRP78 and CHOP, hallmarks of ERS. BBR, Berberine; CIRI, cerebral ischemia-reperfusion injury; CNPY2, canopy FGF signaling regulator 2; GRP78: glucose-regulated protein 78; CHOP: C/EBP homologous protein.
